Kinetic measurements of one enzymatic reaction
Bos taurus: nicotinamide-nucleotide adenylyltransferase (EC 2.7.7.1).
  forward direction; pH 7.4, 37 °C; concentration(ATP) 2e-05 to 0.001 M, concentration(Mg2+) 0.001 M, Km(Nicotinic acid mononucleotide) 0.00015 M, concentration(Nicotinic acid mononucleotide) 5e-05 to 0.002 M
  reverse direction; pH 7.4, 37 °C; Km(Deamino-NAD+) 0.00091 M, concentration(Diphosphate) 2e-05 to 0.001 M, concentration(Deamino-NAD+) 5e-05 to 0.002 M, concentration(Mg2+) 0.001 M

Reaction: ATP + Nicotinic acid mononucleotide <-> Diphosphate + Deamino-NAD+ (SABIO-RK)